Oxidative stress response
Homo sapiens pathway, WikiPathways WP408
Classified as: oxidative stress response pathway

Oxidative stress represents an imbalance between the production and manifestation of reactive oxygen species and a biological system's ability to readily detoxify the reactive intermediates or to repair the resulting damage. Disturbances in the normal redox state of tissues can cause toxic effects through the production of peroxides and free radicals that damage all components of the cell, including proteins, lipids, and DNA. Some reactive oxidative species can even act as messengers through a phenomenon called redox signaling.
In humans, oxidative stress is involved in many diseases. Examples include sickle cell disease,[1] atherosclerosis, Parkinson's disease, heart failure, myocardial infarction, Alzheimer's disease, schizophrenia, bipolar disorder, fragile X syndrome[2] and chronic fatigue syndrome, but short-term oxidative stress may also be important in prevention of aging by induction of a process named mitohormesis.[3] Reactive oxygen species can be beneficial, as they are used by the immune system as a way to attack and kill pathogens.
Source: Wikipedia

Proteins on this pathway have targeted assays available via the CPTAC Assay Portal

Interactions (the order is not curated; it follows the arrows of the diagram):
1. NOX4 leads to Reactive oxygen species
2. Reactive oxygen species leads to (MAPK10, MAPK14)
3. Reactive oxygen species leads to Adaptive response
4. (MAPK10, MAPK14) leads to Activation
5. Activation leads to (SP1, NFKB1, NFE2L2)
6. Activation leads to (FOS, JUNB)
7. (SP1, NFKB1, NFE2L2) leads to (HMOX1, GPX1, GPX3, UGT1A6, NQO1)
8. (FOS, JUNB) leads to (SP1, NFKB1, NFE2L2) (dashed line)
9. (FOS, JUNB) leads to (HMOX1, GPX1, GPX3, UGT1A6, NQO1) (dashed line)
10. Adaptive response leads to Activation
11. Adaptive response leads to Repression of ROS- producing systems
12. Repression of ROS- producing systems inhibits (XDH, MAOA)
13. Repression of ROS- producing systems leads to NFIX
14. (XDH, MAOA) leads to Reactive oxygen species
15. NFIX leads to CYP1A1
16. NOX5 leads to Reactive oxygen species

Also drawn, without a connecting line: (MT1X, GCLC, TXNRD2, CAT, TXNRD1, TXN2); (MGST1, SOD2, GSTT2, SOD3, GSR, SOD1); NOX1; CYBB; NOX3

Genes and proteins (33): MGST1, SP1, SOD2, NFKB1, MT1X, NFIX, NOX1, MAPK10, NFE2L2, GCLC, HMOX1, MAPK14, TXNRD2, FOS, CAT, CYP1A1, JUNB, GSTT2, SOD3, GPX1, NOX4, XDH, TXNRD1, GPX3, UGT1A6, MAOA, GSR, TXN2, NQO1, SOD1, CYBB, NOX3, NOX5

Metabolites: Reactive oxygen species (CHEBI:26523)

Diagram labels: Inhibition of oxidases; Stress-regulated MAP kinase; TF activation; Immediate-early gene induction; Induction of antioxidant genes; TF inhibition; Repression
References:
- Morel Y et al. (1999) Repression of gene expression by oxidative stress. Biochem J. PMID 10477257